Pathway figure: Schematic diagram illustrating the mechanism of KFX pro-apoptotic effects on SGC-7901 cells through inhibition of the MEK/ERK signaling pathway
Paper: Pro-apoptotic effects of Kangfuxin on human stomach cancer cells and its underlying mechanism. Xiuying Ma, et al. Oncol Lett. 2018 Jul;16(1):931-939. PMC6019916, F6
Automatic matches of the figure's words to Homo sapiens gene names (unchecked): BAX, IL1B, EPHB2, MAPK1, MAPK3, IL6, TNF, TP53, TP63, TP73, BCL2

Caption: Schematic diagram illustrating the mechanism of KFX pro-apoptotic effects on SGC-7901 cells through inhibition of the MEK/ERK signaling pathway. MEK, mitogen-activated protein kinase/extracellular-signal-regulated kinase kinase; KFX, Kangfuxin; p-ERK, phosphorylated extracellular signal-regulated kinase; c-caspcase-3, cleaved caspase-3; p53, tumor protein p53; Bcl-2, B-cell lymphoma 2; Bax, Bcl-2 associated X; IL, interleukin; TNF, tumor necrosis factor; PPAR-γ, peroxisome proliferator-activated receptor.
